# liquiritigenin,[reduced NADPH---hemoprotein reductase]:oxygen oxidoreductase (hydroxylating, aryl migration)
KEGG reaction R07777

## Equation
Liquiritigenin + Oxygen + [Reduced NADPH---hemoprotein reductase] <=> 2,7,4'-Trihydroxyisoflavanone + H2O + [Oxidized NADPH---hemoprotein reductase]

## Compounds
* H2O (C00001, H2O)
* Oxygen (C00007, O2)
* [Reduced NADPH---hemoprotein reductase] (C03024)
* [Oxidized NADPH---hemoprotein reductase] (C03161)
* Liquiritigenin (C09762, C15H12O4)
* 2,7,4'-Trihydroxyisoflavanone (C15567, C15H12O5)

## Substrate-product pairs
* Liquiritigenin / 2,7,4'-Trihydroxyisoflavanone (RC01837)

## Pathways
* Isoflavonoid biosynthesis (map00943)
* Metabolic pathways (map01100)
* Biosynthesis of secondary metabolites (map01110)

## Modules
* Isoflavone biosynthesis, liquiritigenin/naringenin => daidzein/genistein (M00941)

## Enzymes
* 2-hydroxyisoflavanone synthase (EC 1.14.14.87)

## Orthologs
* 2-hydroxyisoflavanone synthase (CYP93C, K13257)

## Cross-references
* RHEA: 31726
